# Annonacin
KEGG compound C20213

Properties:
  Formula: C35H64O7
  Exact mass: 596.4652
  Mol weight: 596.88

Classification:
  Lipids > PK  Polyketides > PK03 Annonaceae acetogenins
  Phytochemical compounds > Fatty acids related compounds > Fatty acids > Others

Cross-references:
  CAS: 111035-65-5
  PubChem: 163311956
  KNApSAcK: C00043268
